Protein: LRP1 (LDL receptor related protein 1)
Species: Homo sapiens
Database: PhosphoSitePlus regulatory sites
Protein type: Cell surface; Membrane protein, integral; Motility/polarity/chemotaxis; Receptor, misc.
UniProt: Q07954

Modified sites with a known effect (6):
- T4460 phosphorylation: GFQHQRMtNGAMNVE | function: molecular association, regulation; receptor internalization, altered | protein binding: GULP1 (induced); DAB1 (induced); SHC1 (induced) | PMID 15272003
- Y4473 phosphorylation: VEIGNPTyKMYEGGE | function: molecular association, regulation | protein binding: SNX17 (disrupted); SHP-2 (induced) | PMID 18381291
- Y4507 phosphorylation: TNFTNPVyATLYMGG | function: molecular association, regulation; protein conformation | protein binding: SHC1 (induced); SHP-2 (induced); Fe65 (induced) | note: only binds when Fe65 is in complex with APP | PMID 11854294; 18381291; 21650223
- S4517 phosphorylation: LYMGGHGsRHSLAST | function: molecular association, regulation; receptor internalization, altered | protein binding: GULP1 (induced); DAB1 (induced); SHC1 (induced) | PMID 15272003
- S4520 phosphorylation: GGHGSRHsLASTDEK | function: molecular association, regulation; receptor desensitization, altered; receptor internalization, altered | protein binding: GULP1 (induced); DAB1 (induced); SHC1 (induced) | PMID 11158305; 15272003
- S4523 phosphorylation: GSRHSLAsTDEKREL | function: molecular association, regulation; receptor internalization, altered | protein binding: GULP1 (induced); DAB1 (induced); SHC1 (induced) | PMID 15272003
